Small Integrin-Binding LIgand N-linked Glycoproteins (SIBLINGs): Multifunctional proteins in cancer
Small Integrin-Binding LIgand N-linked Glycoproteins (SIBLINGs): Multifunctional proteins in cancer. Akeila Bellahcène, et al. Nat Rev Cancer. ;8(3):212-226. PMC2484121, F2

Small integrin-binding ligand N-linked glycoproteins (SIBLINGs; bone sialoprotein (BSP), dentin matrix protein 1 (DMP1) and osteopontin (OPN) are shown) can initiate Arg–Gly–Asp (RGD)-dependent and RGD-independent interactions with several integrins (such as αvβ3 and a9β1, respectively). OPN (and perhaps DMP1) can also interact with the CD44 family of receptors. Some of these complexes are able to mediate the following functions: (a) cell survival through phospholipase C-γ (PLCγ)–protein kinase C (PKC)–phosphatidylinositol 3-kinase (PI3K)–Akt pathway activation that leads to anti-apoptotic signals in tumour cells. OPN-induced Akt phosphorylation can be blocked by the tumour suppressor PTEN (phosphatase and tensin homologue). However, PTEN is frequently mutated and thus rendered inactive in cancer cells such as melanoma and glioma; (b) motility through the activation of the canonical αvβ3 integrin pathway where both nuclear factorinducing kinase (NIK)–ERK (extracellular signal-related kinase) and MEKK1 (also known as mitogen-activated protein kinase kinase kinase 1 (MAP3K1)–JNK1 (also known as MAPK8) signalling promote cell migration by activating AP1- dependent gene expression (for a review see REF. ). Upon binding to αvβ3, OPN also stimulates epidermal growth factor receptor (EGFR) transactivation, ERK phosphorylation and AP1 activation; (c) bridging of otherwise soluble matrix metalloproteinases (MMPs) to cell membranes and their activation, enabling digestion of local extracellular matrix and thereby aiding tissue remodelling and cell migration through the extracellular matrix, a key step for cancer cell invasion; and (d) bridging and activation of complement factor H (CFH) to receptors including αvβ3 integrin. By promoting the degradation of the C3 convertase complex C3bBb, SIBLING-activated CFH disables the formation of the membrane attack complex (MAC) and the subsequent lysis of cancer cells, thus favouring their escape from host immune defence. The ? illustrates that it is not known if all binding of SIBLINGs (with or without ligands) necessarily results in signal transduction. MKK4, MAP kinase kinase 4.

Text mining of the figure suggests these Homo sapiens genes: DMP1, CD44, PI3, PTEN
